Pathway: L-methionine biosynthesis via salvage pathway
Organism: Salmonella heidelberg (strain SL476)

Class: Amino-acid biosynthesis

Sub-pathway: S-methyl-5-thio-alpha-D-ribose 1-phosphate from S-methyl-5'-thioadenosine (hydrolase route)
Step 1 of 2: 5'-methylthioadenosine/S-adenosylhomocysteine nucleosidase, gene mtnN (SeHA_C0244), UniProt B4TK35, EC 3.2.2.9
  S-adenosyl-L-homocysteine + H2O = S-(5-deoxy-D-ribos-5-yl)-L-homocysteine + adenine [RHEA:17805]
  S-methyl-5'-thioadenosine + H2O = 5-(methylsulfanyl)-D-ribose + adenine [RHEA:13617]
  5'-deoxyadenosine + H2O => 5-deoxy-D-ribose + adenine [RHEA:29859]
  Function: Catalyzes the irreversible cleavage of the glycosidic bond in both 5'-methylthioadenosine (MTA) and S-adenosylhomocysteine (SAH/AdoHcy) to adenine and the corresponding thioribose, 5'-methylthioribose and S-ribosylhomocysteine, respectively. Also cleaves 5'-deoxyadenosine, a toxic by-product of radical S-adenosylmethionine (SAM) enzymes, into 5-deoxyribose and adenine. Thus, is required for in vivo function of the radical SAM enzymes biotin synthase and lipoic acid synthase, that are inhibited by 5'-deoxyadenosine accumulation.
  Evidence for the pathway: by sequence model
